TASP1 (taspase 1)
Homo sapiens, CollecTRI2

Regulator class: candidate transcription cofactor
Content: signed links from curated resources and from text mining of abstracts (ExTRI2); counts in brackets are statements of an increase or a decrease

Activated targets (4):
- AKT1 (AKT serine/threonine kinase 1): ExTRI2; PMID 34012990
- KMT2A (lysine methyltransferase 2A): ExTRI2; PMID 17560669, 25720119, 19729989, 31209944, 18235233
- KMT2D (lysine methyltransferase 2D): ExTRI2; PMID 31209944
- MCL1 (MCL1 apoptosis regulator, BCL2 family member): ExTRI2; PMID 20516119

Repressed targets (3):
- CDKN1A (cyclin dependent kinase inhibitor 1A): ExTRI2; PMID 20516119
- DCTN6 (dynactin subunit 6): ExTRI2; PMID 20516119
- CDKN2A (cyclin dependent kinase inhibitor 2A): ExTRI2 (1 up, 1 down); PMID 29097782, 20516119

Targets with no sign in the literature, given a positive sign by the database's default rules (4):
- GTF2A1 (general transcription factor IIA subunit 1): ExTRI2; PMID 28992066
- MYO1F (myosin IF): ExTRI2; PMID 35601920
- TBP (TATA-box binding protein): ExTRI2; PMID 25996597
- USF2 (upstream transcription factor 2, c-fos interacting): ExTRI2; PMID 21084304
